Scheme of PCB 2 oxidation by the enzymatic system of the strain Rhodococcus sp
Ortho- and Meta-monochlorinated Biphenyls Suppress Humoral Immunity and Exert Toxic Effects on Mouse Liver Cells. D. O. Egorova, et al. Acta Naturae. 2025;17(3). PMC12560052, F1

The scheme of PCB 2 oxidation by the enzymatic system of the strain Rhodococcus sp. FG1 and the main degradation products: (A) the metabolic pathway begins with oxidation of 2 and 3 carbon atoms in the unsubstituted ring of the biphenyl molecule; (B) the metabolic pathway begins with oxidation of 2 and 3 carbon atoms in the substituted ring of the biphenyl molecule
